Caption: Operational framework to implement shared spine-care pathways—co-signed one-page pathway, standardized procedural language and minimum expectations (including follow-up and response-based repetition logic), and a joint quality dashboard—emphasizing community-based access, continuity, and reliable bidirectional referral and return pathways across the spine-care continuum
Paper: Defining spine care: a framework for scope, standards, and bidirectional care transitions. Kai-Uwe Lewandrowski, et al. J Spine Surg. 2026 May 27;12(5). PMC13263563, F4
Pathway figure: Defining spine care: a framework for scope, standards, and bidirectional care transitions
